Reaction: L-Dihydroorotate + 2,3-Dimethoxy-5-methyl-1,4-benzoquinone <-> Orotate + 2,3-Dimethoxy-5-methyl-1,4-benzoquinol (SABIO-RK)

Escherichia coli: dihydroorotate dehydrogenase (fumarate) (EC 1.3.98.1). Source: The activity of Escherichia coli dihydroorotate dehydrogenase is dependent on a conserved loop identified by sequence homology, mutagenesis, and limited proteolysis (PMID 10074342).
  - 2,3-Dimethoxy-5-methyl-1,4-benzoquinone + L-Dihydroorotate => Orotate + 2,3-Dimethoxy-5-methyl-1,4-benzoquinol; cofactor Riboflavin-5-phosphate; rate law Ping Pong; recombinant; pH 8, 37 °C; concentration(2,3-Dimethoxy-5-methyl-1,4-benzoquinone) 3e-05 to 0.00012 M, Vmax 0.003583 mol s^-1 g^-1, kcat 0.001883 s^-1, concentration(L-Dihydroorotate) 0 to 0.0002 M, concentration(unknown compound) 2.3e-09 M, Km(L-Dihydroorotate) 2.75e-05 ± 2.2e-05 M, Km(2,3-Dimethoxy-5-methyl-1,4-benzoquinone) 3.94e-05 ± 3.8e-06 M
  - 2,3-Dimethoxy-5-methyl-1,4-benzoquinone + L-Dihydroorotate => 2,3-Dimethoxy-5-methyl-1,4-benzoquinol + Orotate; cofactor Riboflavin-5-phosphate; specific enz. activity 0.0003333 ± 4.333e-05 mol s^-1 g^-1, concentration(L-Dihydroorotate) 0.0005 M, concentration(2,3-Dimethoxy-5-methyl-1,4-benzoquinone) 2e-05 M
Lactococcus lactis: dihydroorotate dehydrogenase (fumarate) (EC 1.3.98.1). Source: The activity of Escherichia coli dihydroorotate dehydrogenase is dependent on a conserved loop identified by sequence homology, mutagenesis, and limited proteolysis (PMID 10074342).
  - 2,3-Dimethoxy-5-methyl-1,4-benzoquinone + L-Dihydroorotate => 2,3-Dimethoxy-5-methyl-1,4-benzoquinol + Orotate; cofactor Riboflavin-5-phosphate